Signaling Pathways That Regulate the Crustacean Molting Gland
Signaling Pathways That Regulate the Crustacean Molting Gland. Donald L. Mykles. Front Endocrinol (Lausanne). 2021;12:674711. PMC8256442, F3

Proposed G protein-coupled receptor-mediated signaling pathways regulating ecdysteroidogenesis in the YO. MIH and limb autotomy factor - proecdysis (LAFpro) activate cyclic nucleotide/NO-dependent signaling via distinct receptors. It is hypothesized that LAFpro, secreted by secondary limb regenerates during early premolt, is an insulin-like peptide similar to dILP8 in Drosophila that binds to Lgr3. Cyclic phosphodiesterase (PDE) activity inhibits MIH and LAFprosignaling by hydrolyzing cAMP and cGMP to AMP and GMP, respectively. An unknown ligand, possibly serotonin or other biogenic amines (see Ca2+/Diacylglycerol/Protein Kinase C Signaling Section), binds a GPCR to activate the Ca2+/diacylglycerol (DAG)/protein kinase C (PKC) pathway. Both pathways converge on mTOR signaling, possibly by phosphorylation of tuberous sclerosis complex (TSC) by protein kinase G (PKG) to inhibit ecdysteroid synthesis or by phosphorylation of Akt by PKC to stimulate ecdysteroid synthesis (, , , ).

Candidate Drosophila melanogaster genes, from OCR of the figure and alias matching: laf, Ilp8, Lgr3, Akt, Tsc, Rheb, Mgtor
